Compound: Sarmentosin
KEGG compound C08340
Also called: 2-Butenenitrile,4-(beta-D-glucopyranosyloxy)-2-(hydroxymethyl)-, (E)-

[Properties]
* Formula: C11H17NO7
* Exact mass: 275.1005
* Mol weight: 275.25

[Classification]
* Phytochemical compounds > Amino acid related compounds > Cyanogenic glucosides > Cyanogenic glucosides derived from valine or isoleucine
* Glycosides > O-glycosides > Cyanogenic glycosides

[Cross-references]
* CAS: 71933-54-5
* PubChem: 10538
* KNApSAcK: C00001455
* NIKKAJI: J589.931A
